Kinetic measurements of one enzymatic reaction
Cucurbita pepo: alpha-galactosidase (EC 3.2.1.22).
  forward direction; rate law Michaelis-Menten; pH 7.5, 30 °C; Km(m-Nitrophenyl-alpha-D-galactoside) 0.002 M, Vmax 5.5e-06 mol s^-1 g^-1
Ganoderma lucidum: alpha-galactosidase (EC 3.2.1.22). Source: Purification and characterization of thermostable alpha-galactosidase from Ganoderma lucidum (PMID 12913291).
  forward direction; tissue fruit body; rate law Michaelis-Menten; pH 6, 40 °C; Km(m-Nitrophenyl-alpha-D-galactoside) 0.0167 M

Reaction: H2O + m-Nitrophenyl-alpha-D-galactoside <-> alpha-D-Galactose + 3-Nitrophenol (SABIO-RK)
MetaNetX Reaction: MNXR130799